Organism: Homo sapiens
Category: Metabolite Pathway / Metabolic

Description
Biguanide is a drug that is not metabolized by the human body as determined by current research and biotransformer analysis. Biguanide passes through the liver and is then excreted from the body mainly through the kidney.

Proteins
Solute carrier organic anion transporter family member 1B1 (SLCO1B1, Q9Y6L6)

Compounds and other labels in the diagram
Liver

References
PMID 29126136, PMID 10358072, PMID 10601278, PMID 10644574

Pathway: Biguanide Drug Metabolism (SMP0130567, PW132235)